Pathway: L-valine biosynthesis
Organism: Microcystis aeruginosa (strain NIES-843 / IAM M-2473)

Class: Amino-acid biosynthesis

Sub-pathway: L-valine from pyruvate
Step 2 of 4: Ketol-acid reductoisomerase (NADP(+)), gene ilvC (MAE_09700), UniProt B0JRP2, EC 1.1.1.86
  (2R)-2,3-dihydroxy-3-methylbutanoate + NADP(+) = (2S)-2-acetolactate + NADPH + H(+) [RHEA:22068]
  (2R,3R)-2,3-dihydroxy-3-methylpentanoate + NADP(+) = (S)-2-ethyl-2-hydroxy-3-oxobutanoate + NADPH + H(+) [RHEA:13493]
  Cofactors: Mg(2+)
  Function: Involved in the biosynthesis of branched-chain amino acids (BCAA). Catalyzes an alkyl-migration followed by a ketol-acid reduction of (S)-2-acetolactate (S2AL) to yield (R)-2,3-dihydroxy-isovalerate. In the isomerase reaction, S2AL is rearranged via a Mg-dependent methyl migration to produce 3-hydroxy-3-methyl-2-ketobutyrate (HMKB). In the reductase reaction, this 2-ketoacid undergoes a metal-dependent reduction by NADPH to yield (R)-2,3-dihydroxy-isovalerate.
  Evidence for the pathway: by sequence model
Step 3 of 4: Dihydroxy-acid dehydratase, gene ilvD (MAE_28670), UniProt B0JJP7, EC 4.2.1.9
  (2R)-2,3-dihydroxy-3-methylbutanoate => 3-methyl-2-oxobutanoate + H2O [RHEA:24809]
  (2R,3R)-2,3-dihydroxy-3-methylpentanoate => (S)-3-methyl-2-oxopentanoate + H2O [RHEA:27694]
  Cofactors: [2Fe-2S] cluster, Mg(2+)
  Function: Functions in the biosynthesis of branched-chain amino acids. Catalyzes the dehydration of (2R,3R)-2,3-dihydroxy-3-methylpentanoate (2,3-dihydroxy-3-methylvalerate) into 2-oxo-3-methylpentanoate (2-oxo-3-methylvalerate) and of (2R)-2,3-dihydroxy-3-methylbutanoate (2,3-dihydroxyisovalerate) into 2-oxo-3-methylbutanoate (2-oxoisovalerate), the penultimate precursor to L-isoleucine and L-valine, respectively.
  Evidence for the pathway: by sequence model
